Pathway: chlorophyll biosynthesis (light-independent)
Organism: Araucaria heterophylla (Norfolk Island pine)

Class: Porphyrin-containing compound metabolism

Member: Light-independent protochlorophyllide reductase subunit B, gene chlB, UniProt P37843, EC 1.3.7.7
  chlorophyllide a + oxidized 2[4Fe-4S]-[ferredoxin] + 2 ADP + 2 phosphate = protochlorophyllide a + reduced 2[4Fe-4S]-[ferredoxin] + 2 ATP + 2 H2O [RHEA:28202]
  Cofactors: [4Fe-4S] cluster
  Location: Plastid, chloroplast
